SdaR - Xanthomonadales
Xanthomonadales, RegPrecise 3

Biological process: Glycerate utilization
Effector: D-glycerate
Regulator family: SdaR
Regulator type: Transcription factor
Regulation mode: activator
Genomes: Xanthomonas campestris pv. campestris str. ATCC 33913 (3 genes); Xanthomonas axonopodis pv. citri str. 306 (3 genes)
Most common sites: GCTTGGGTGTTTGCACAAAA, ATTTGGGCAGTTGCACAAAA

Regulated gene orthologs, most conserved first:
- grtP (D-glycerate transporter, GntP family): 2 of 2 genomes (XCC4227, XAC4361)
- garK (Glycerate kinase (EC 2.7.1.31)): 2 of 2 genomes (XCC4226, XAC4360)
- sdaR (Glycerate utilization transcriptional regulator SdaR, SdaR family): 2 of 2 genomes (XCC4225, XAC4359)
